Participants:
- (11Z,14Z)-eicosadienoate [(11Z,14Z)-icosadienoate]: CHEBI:77220; formula C20H35O2, charge -1; SMILES CCCCC/C=C\C/C=C\CCCCCCCCCC(=O)[O-]
- O2 [dioxygen]: CHEBI:15379; formula O2, charge 0; SMILES O=O
- (15S)-hydroperoxy-(11Z,13E)-eicosadienoate [(15S)-hydroperoxy-(11Z,13E)-icosadienoate]: CHEBI:144832; formula C20H35O4, charge -1; SMILES CCCCC[C@@H](/C=C/C=C\CCCCCCCCCC(=O)[O-])OO
Reaction SMILES (left to right): CCCCC/C=C\C/C=C\CCCCCCCCCC(=O)[O-].O=O>>CCCCC[C@@H](/C=C/C=C\CCCCCCCCCC(=O)[O-])OO
Status: approved, chemically balanced.

Enzymes curated in Swiss-Prot (1 proteins, 1 organisms):
- Pseudomonas aeruginosa (strain ATCC 15692 / DSM 22644 / CIP 104116 / JCM 14847 / LMG 12228 / 1C / PRS 101 / PAO1): loxA, Lipoxygenase LoxA (Q9I4G8; physiological direction left-to-right; experimental; PMID:27500637)

Literature: PMID:27500637

These participants make up RHEA:61572: (11Z,14Z)-eicosadienoate + O2 = (15S)-hydroperoxy-(11Z,13E)-eicosadienoate
